KGD2 (SGD:S000002555)
Organism: Saccharomyces cerevisiae S288C
Type: Gene Ontology causal activity model

Annotated activities:
- KGD2 has dihydrolipoyllysine-residue succinyltransferase activity [PMID 2115121]
- KGD2 acts in 2-oxoglutarate metabolic process [PMID 2115121]
Other statements:
- KGD2 (located in mitochondrial nucleoid) [PMID 10869431]
- KGD2 (located in mitochondrion) [PMID 24769239]
- KGD2 (part of oxoglutarate dehydrogenase complex) [PMID 2072900]